perfluorobutane
Mus musculus, Comparative Toxicogenomics Database, MeSH C108042

Perfluorobutane results in increased expression of mRNA:
- Cpt1b, Cyp4a14, Ehhadh, Fabp1, Mogat1, Nos2, Pdk4 (PMID 23567314)

Perfluorobutane results in decreased expression of mRNA:
- Ccnd1, Cyp7a1 (PMID 23567314)
